MNXR205748: reaction in the MetaNetX namespace

Reaction: NADH + Vitamin-K = phylloquinone + NAD(+)
Not balanced or not checked.
Compounds:
- NADH (MNXM10; chebi:57945), C21H27N7O14P2, charge -2, SMILES NC(=O)C1=CN([C@@H]2O[C@H](COP(=O)([O-])OP(=O)([O-])OC[C@H]3O[C@@H](N4C=NC5=C4N=CN=C5N)[C@H](O)[C@@H]3O)[C@@H](O)[C@H]2O)C=CC1
- Vitamin-K (MNXM1563860; vmhM:M03145), C11H7O2*, charge 0, SMILES [*]C1=C(C)C(=O)C2=CC=CC=C2C1=O
- phylloquinone (MNXM1364296; chebi:18067), C31H46O2, charge 0, SMILES CC1=C(C/C=C(\C)CCC[C@H](C)CCC[C@H](C)CCCC(C)C)C(=O)C2=C(C=CC=C2)C1=O
- NAD(+) (MNXM8; chebi:57540), C21H26N7O14P2, charge -1, SMILES NC(=O)C1=CC=C[N+]([C@@H]2O[C@H](COP(=O)([O-])OP(=O)([O-])OC[C@H]3O[C@@H](N4C=NC5=C4N=CN=C5N)[C@H](O)[C@@H]3O)[C@@H](O)[C@H]2O)=C1

The same reaction in each source database:
- VMH HMR_9538: h + Nicotinamide adenine dinucleotide - reduced + Vitamin-K => Nicotinamide adenine dinucleotide + Reduced-Vitamin-K
